L-arabinose degradation via L-ribulose in Erwinia tasmaniensis (strain DSM 17950 / CFBP 7177 / CIP 109463 / NCPPB 4357 / Et1/99)

Class: Carbohydrate degradation

Sub-pathway: D-xylulose 5-phosphate from L-arabinose (bacterial route)
Step 1 of 3: L-arabinose isomerase, gene araA (ETA_17720), UniProt B2VER0, EC 5.3.1.4
  beta-L-arabinopyranose = L-ribulose [RHEA:14821]
  Cofactors: Mn(2+)
  Evidence for the pathway: by sequence model
Step 2 of 3: Ribulokinase, gene araB (ETA_17710), UniProt B2VEQ9, EC 2.7.1.16
  D-ribulose + ATP = D-ribulose 5-phosphate + ADP + H(+) [RHEA:17601]
  L-ribulose + ATP = L-ribulose 5-phosphate + ADP + H(+) [RHEA:22072]
  Evidence for the pathway: by sequence model
